Subunit: PSMA2
Organism: Homo sapiens

Complexes listed under this subunit:
1. proteasome core complex: PSMB11, PSMB1, PSMA2, PSMA3, PSMA4, PSMB8, PSMB9, PSMB4, PSMB6, PSMB5, PSMB10, PSMB3, PSMB2, PSMA6, PSMF1, PSMB7 [Compleat; PMID 19208651, 1888762, 10764772]